IL17A: innate immunity interactions
Curated in InnateDB. Organism: Homo sapiens.

BCL3 interacts with IL17A (physical association; BCL3 dna, IL17A dna). chromatin immunoprecipitation assay, lymphocyte, T-lymphocyte cell line, PMID 25089799
Complex of 3 interactors (physical association). solid phase assay, PMID 18684971
Complex of 3 interactors (physical association). surface plasmon resonance, PMID 19838198
IL17A interacts with Il17rc (physical association). fluorescence-activated cell sorting, epithelial cell, embryonic kidney cell line, PMID 17911633
IL17A interacts with Rorc (physical association; Rorc dna, IL17A dna). chromatin immunoprecipitation assay, epithelial cell, embryonic kidney cell line, PMID 18434325
IL17RA interacts with IL17A (physical association). biochemical, PMID 9367539; competition binding, fibroblast, kidney, PMID 9367539; fluorescence-activated cell sorting, epithelial cell, embryonic kidney cell line, PMID 11058597; fluorescence-activated cell sorting, fibroblast, kidney cell line, PMID 17911633; solid phase assay, PMID 18684971; surface plasmon resonance, PMID 19838198
IL17RC interacts with IL17A (physical association). fluorescence-activated cell sorting, fibroblast, kidney cell line, PMID 17911633; solid phase assay, PMID 18684971; surface plasmon resonance, PMID 19838198